flavanone,2-oxoglutarate:oxygen oxidoreductase (dehydrating)
KEGG reaction R03590

Equation:
Eriodictyol + 2-Oxoglutarate + Oxygen <=> Luteolin + Succinate + CO2 + H2O

Compounds:
* H2O (C00001, H2O)
* Oxygen (C00007, O2)
* CO2 (C00011, CO2)
* 2-Oxoglutarate (C00026, C5H6O5)
* Succinate (C00042, C4H6O4)
* Luteolin (C01514, C15H10O6)
* Eriodictyol (C05631, C15H12O6)

Substrate-product pairs:
* Luteolin / Eriodictyol (RC00717)

Pathways:
* Flavonoid biosynthesis (map00941)
* Biosynthesis of secondary metabolites (map01110)

Enzymes:
* flavone synthase I (EC 1.14.20.5)

Orthologs:
* flavone synthase I (FNSI, K13077)

Comment:
* flavone synthase I
